Uncharacterized sugar kinase YdjH (ydjH, b1772, UniProt P77493)

Organism: Escherichia coli K-12 MG1655
EC: 2.7.1.-
General function: D-ribose metabolic process

Gene Ontology:
Function: D-ribose metabolic process; ribokinase activity